Organism: Homo sapiens

Receptors in cell-cell communication lists:
- BDNF (Neurotrophic factor BDNF precursor form): listed by HPMR (via LIANA); most lists have ligand and receptor the other way round

Ligand: NTRK2
Protein name: BDNF/NT-3 growth factors receptor